Possible Homo sapiens genes, matched automatically to the figure's text: FAT4, CD44, CRB1, PARD3, TJP2, AMOT, RASSF6, SAV1, AJUBA, LATS1, LATS2, TP53BP2

Caption: Components of HIPPO signaling pathway. Magenta circles represent genes/gene products mutated in NF1 tumors. 14-3-3 protein is encoded by SFN gene.
Paper: Whole Exome Sequencing of Growing and Non-Growing Cutaneous Neurofibromas from a Single Patient with Neurofibromatosis Type 1. Daniel L. Faden, et al. PLoS One. 2017;12(1):e0170348. PMC5242532, F1
Pathway figure: Whole Exome Sequencing of Growing and Non-Growing Cutaneous Neurofibromas from a Single Patient with Neurofibromatosis Type 1
